PI4KB (Homo sapiens): relations recorded in PhosphoSitePlus

PI4KB has its phosphorylation controlled by CDK1 [PMID 18220336, 18234856, 19276368, 20068231, 21659604, 21712546 and 10 more]; PRKD1 [PMID 11277933, 16100512, 16606619, 16912074, 18669648, 19648646 and 18 more]; PRKD2 [PMID 11277933, 16100512, 16606619, 16912074, 18669648, 19648646 and 18 more].